Arl2: innate immunity interactions
Curated in InnateDB. Organism: Mus musculus.

- PDE6D physically interacts with Arl2 (physical interaction). x-ray crystallography, PMID 11980706; two hybrid, PMID 11980706; molecular sieving, PMID 23559067